Text mining of the figure suggests these Homo sapiens genes: NELL1, CTNNB1, RUNX2, APC, CNTNAP4

Caption: Nell-1’s expression take precedence in CNCCs (cranial neural crest cells), being of great importance in craniofacial tissue development. Nell-1 consists of extremely conservative modules including 5 CR (chordin‐like cysteine‐rich) motifs, a NH2‐terminal TSP‐1 (thrombospondin‐1)‐like motif, a coiled-coil (CC) module, a secretory signal peptide, a laminin G (LamG) module, and 6 EGF (epidermal growth factor)‐like domains (E) including Ca2+-binding EGF-like domains (E*). Runx2 consists of glutamine/alanine-rich region (Q/A); runt homology domain (RUNT); nuclear-localization signal (NLS); proline/serine/threonine-rich region (PST) which is 7 exon. Runx2 target and regulate Nell-1 directly through binding to OSE2 (osteoblast-specific binding element 2) sites in promoter of Nell-1. The Wnt/β-catenin and MAPK signaling pathways have leading role in osteogenesis mediated by Nell-1. Nell-1 stimulates JNK, ERK and p38 in MAPK signaling pathway preferentially and thereby boosts the phosphorylation of Runx2, which positively and circularly activates the expression of Nell-1 and Ocn by matching to the OSE2 elements in promoters. Besides, the active β-catenin in Wnt/β-catenin signaling is also upregulated and nuclear translocated by Nell-1
Paper: Runx2 and Nell-1 in dental follicle progenitor cells regulate bone remodeling and tooth eruption. Li Zeng, et al. Stem Cell Res Ther. 2022;13:486. PMC9524038, F2
Pathway figure: Runx2 and Nell-1 in dental follicle progenitor cells regulate bone remodeling and tooth eruption
